EC 3.4.11.22: aminopeptidase I

Other names: aminopeptidase III; aminopeptidase yscI; leucine aminopeptidase IV; vacuolar aminopeptidase I
Class: Hydrolases (EC 3.-.-.-) > Acting on peptide bonds (peptidases) (EC 3.4.-.-) > Aminopeptidases (EC 3.4.11.-)
Reaction catalysed:
- Release of an N-terminal amino acid, preferably a neutral or hydrophobic one, from a polypeptide. Aminoacyl-arylamides are poor substrates
Comments:
- Belongs to peptidase family M18.
Cofactors recorded on its proteins: Zn(2+) (1)

Swiss-Prot proteins (1 in 1 organisms):
- Saccharomyces cerevisiae (strain ATCC 204508 / S288c) (Baker's yeast): APE1 (P14904)
